Caption: PI3K, AKT, FOXO, and BCL6 are key players in Ph+ stem cell survival. Ph+ ALL and CML are dependent on signals emanating from BCR-ABL through the PI3K–AKT pathway that may be driven by TGF-β via inhibition of AKT. BCL6 acts downstream of FOXO TFs and appears to represent a critical missing piece of the signaling pathway that leads to cancer stem cell survival. This signaling cascade offers potential for therapeutic modulation at various levels, including BCR-ABL inhibition by kinase inhibitors, TGFβ inhibition by Ly364947, and Bcl6 inhibition by RI-BPI.
Paper: Assembling defenses against therapy-resistant leukemic stem cells: Bcl6 joins the ranks. Francesca Pellicano, et al. J Exp Med. 2011 Oct 24;208(11):2155-2158. PMC3201197, Figure 1
Pathway figure: PI3K, AKT, FOXO, and BCL6 are key players in Ph+ stem cell survival
